1-(2-(1-adamantyl)ethyl)-1-pentyl-3-(3-(4-pyridyl)propyl)urea
Homo sapiens, Comparative Toxicogenomics Database, MeSH C530925

Interactions in context:
- CALCA protein alternative form inhibits the reaction [1-(2-(1-adamantyl)ethyl)-1-pentyl-3-(3-(4-pyridyl)propyl)urea inhibits the reaction [lipopolysaccharide, E coli O55-B5 results in increased expression of TNF protein]] (PMID 19878665)
